Grin1 (glutamate receptor, ionotropic, NMDA1 (zeta 1))
Mus musculus, PhosphoSitePlus regulatory sites

Protein type: Channel, calcium; Channel, ligand-gated; Membrane protein, integral; Membrane protein, multi-pass
UniProt: P35438

Modified sites with a known effect (2):
- S896 phosphorylation: SSFKRRRsSKDTSTG | process: neural plasticity | PMID 34666797
- S897 phosphorylation: SFKRRRSsKDTSTGG | process: neural plasticity; signaling pathway regulation | note: A2aR-PKA-Rap1-MAPK signaling pathway | PMID 33301817
